ModelSEED model template for microbial. Each reaction is followed by the functional roles that bring it into a model.

H2O + Choline sulfate => Sulfate + H+ + Choline (rxn00756; conditional)
  requires: Choline-sulfatase (EC 3.1.6.6)
Phosphoenolpyruvate [inside] + TRHL [outside] <=> Pyruvate [inside] + Trehalose 6-phosphate [inside] (rxn02005; conditional)
  requires: PTS system, trehalose-specific IIC component (EC 2.7.1.69) AND Phosphoenolpyruvate-protein phosphotransferase of PTS system (EC 2.7.3.9) AND Phosphocarrier protein of PTS system AND PTS system, trehalose-specific IIB component (EC 2.7.1.69)
Phosphoenolpyruvate [inside] + GLUM [outside] <=> Pyruvate [inside] + D-Glucosamine phosphate [inside] (rxn05569; conditional)
  requires: Phosphoenolpyruvate-protein phosphotransferase of PTS system (EC 2.7.3.9) AND Phosphocarrier protein of PTS system
Phosphoenolpyruvate [inside] + Sucrose [outside] <=> Pyruvate [inside] + 6-Phosphosucrose [inside] (rxn05655; conditional)
  requires: PTS system, sucrose-specific IIB component (EC 2.7.1.69) AND PTS system, sucrose-specific IIC component (EC 2.7.1.69) AND Phosphoenolpyruvate-protein phosphotransferase of PTS system (EC 2.7.3.9) AND Phosphocarrier protein of PTS system
D-Glucose [outside] + Phosphoenolpyruvate [inside] <=> Pyruvate [inside] + D-glucose-6-phosphate [inside] (rxn05226; conditional)
  requires: (PTS system, glucose-specific IIC component (EC 2.7.1.69) AND PTS system, glucose-specific IIB component (EC 2.7.1.69) AND PTS system, glucose-specific IIA component (EC 2.7.1.69)) OR (PTS system, glucose-specific IIC component (EC 2.7.1.69) AND Phosphoenolpyruvate-protein phosphotransferase of PTS system (EC 2.7.3.9) AND Phosphocarrier protein of PTS system AND PTS system, glucose-specific IIB component (EC 2.7.1.69) AND PTS system, glucose-specific IIA component (EC 2.7.1.69)) OR (PTS system, maltose and glucose-specific IIB component (EC 2.7.1.69) AND PTS system, maltose and glucose-specific IIC component (EC 2.7.1.69))
Phosphoenolpyruvate [inside] + D-Fructose [outside] <=> Pyruvate [inside] + D-fructose-1-phosphate [inside] (rxn05560; conditional)
  requires: (PTS system, fructose-specific IIC component (EC 2.7.1.69) AND Phosphoenolpyruvate-protein phosphotransferase of PTS system (EC 2.7.3.9) AND Phosphocarrier protein of PTS system AND PTS system, fructose-specific IIA component (EC 2.7.1.69) AND PTS system, fructose-specific IIB component (EC 2.7.1.69)) OR PTS system, fructose-specific IID component (EC 2.7.1.69)
Phosphoenolpyruvate [inside] + Maltose [outside] <=> Pyruvate [inside] + maltose-6-phosphate [inside] (rxn05607; conditional)
  requires: Maltoporin (maltose/maltodextrin high-affinity receptor, phage lambda receptor protein) OR (PTS system, maltose and glucose-specific IIB component (EC 2.7.1.69) AND Phosphoenolpyruvate-protein phosphotransferase of PTS system (EC 2.7.3.9) AND Phosphocarrier protein of PTS system AND PTS system, maltose and glucose-specific IIC component (EC 2.7.1.69))
Phosphoenolpyruvate [inside] + D-Mannose [outside] <=> Pyruvate [inside] + D-mannose-6-phosphate [inside] (rxn05610; conditional)
  requires: PTS system, mannose-specific IID component (EC 2.7.1.69) OR (PTS system, mannose-specific IIC component (EC 2.7.1.69) AND Phosphoenolpyruvate-protein phosphotransferase of PTS system (EC 2.7.3.9) AND PTS system, mannose-specific IIB component (EC 2.7.1.69) AND Phosphocarrier protein of PTS system AND PTS system, mannose-specific IIA component (EC 2.7.1.69))
H2O + NAD + Formylmethanofuran => NADH + CO2 + Methanofuran (rxn11938; conditional)
  requires: (Formylmethanofuran dehydrogenase (tungsten) subunit C (EC 1.2.99.5) AND Formylmethanofuran dehydrogenase (tungsten) subunit D (EC 1.2.99.5)) OR (Formylmethanofuran dehydrogenase subunit B (EC 1.2.99.5) AND Formylmethanofuran dehydrogenase subunit D (EC 1.2.99.5) AND Formylmethanofuran dehydrogenase subunit C (EC 1.2.99.5) AND Formylmethanofuran dehydrogenase subunit A (EC 1.2.99.5)) OR (Formylmethanofuran dehydrogenase (molybdenum) subunit D (EC 1.2.99.5) AND Formylmethanofuran dehydrogenase (molybdenum) subunit B (EC 1.2.99.5) AND Formylmethanofuran dehydrogenase (molybdenum) subunit C (EC 1.2.99.5))
H2O [inside] + ATP [inside] + L-Glutamate [outside] => ADP [inside] + Phosphate [inside] + L-Glutamate [inside] + H+ [inside] (rxn05146; conditional)
  requires: (Glutamate Aspartate transport ATP-binding protein gltL (TC 3.A.1.3.4) AND Glutamate Aspartate transport system permease protein gltK (TC 3.A.1.3.4) AND Glutamate Aspartate transport system permease protein gltJ (TC 3.A.1.3.4) AND Glutamate Aspartate periplasmic binding protein precursor gltI (TC 3.A.1.3.4)) OR Glutamate ABC transporter, periplasmic glutamine-binding protein
H2O [inside] + ATP [inside] + Mn2+ [outside] => ADP [inside] + Phosphate [inside] + Mn2+ [inside] + H+ [inside] (rxn05149; conditional)
  requires: Manganese ABC transporter, ATP-binding protein SitB AND Manganese ABC transporter, inner membrane permease protein SitD AND Manganese ABC transporter, periplasmic-binding protein SitA AND Manganese ABC transporter, inner membrane permease protein SitC
Mn2+ [outside] + H+ [outside] => Mn2+ [inside] + H+ [inside] (rxn05618; conditional)
  requires: Manganese transport protein MntH
H2O [inside] + ATP [inside] + L-Aspartate [outside] => ADP [inside] + Phosphate [inside] + L-Aspartate [inside] + H+ [inside] (rxn05152; conditional)
  requires: Glutamate Aspartate transport ATP-binding protein gltL (TC 3.A.1.3.4) AND Glutamate Aspartate transport system permease protein gltK (TC 3.A.1.3.4) AND Glutamate Aspartate transport system permease protein gltJ (TC 3.A.1.3.4) AND Glutamate Aspartate periplasmic binding protein precursor gltI (TC 3.A.1.3.4)
H2O [inside] + ATP [inside] + L-Glutamine [outside] => ADP [inside] + Phosphate [inside] + L-Glutamine [inside] + H+ [inside] (rxn05155; conditional)
  requires: (Glutamine ABC transporter, periplasmic glutamine-binding protein (TC 3.A.1.3.2) AND Glutamine transport system permease protein glnP (TC 3.A.1.3.2) AND Glutamine transport ATP-binding protein glnQ (TC 3.A.1.3.2)) OR Glutamine ABC transporter, ATP-binding protein GlnQ
H2O [inside] + ATP [inside] + L-Leucine [outside] => ADP [inside] + Phosphate [inside] + H+ [inside] + L-Leucine [inside] (rxn05161; conditional)
  requires: Branched-chain amino acid transport ATP-binding protein livF (TC 3.A.1.4.1) OR Branched-chain amino acid ABC transporter, amino acid-binding protein (TC 3.A.1.4.1) OR Branched-chain amino acid transport system permease protein livM (TC 3.A.1.4.1) OR Branched-chain amino acid transport ATP-binding protein livG (TC 3.A.1.4.1) OR High-affinity branched-chain amino acid transport system permease protein LivH (TC 3.A.1.4.1) OR High-affinity leucine-specific transport system, periplasmic binding protein livK (TC 3.A.1.4.1)
H2O [inside] + ATP [inside] + L-Proline [outside] => ADP [inside] + Phosphate [inside] + H+ [inside] + L-Proline [inside] (rxn05165; conditional)
  requires: L-proline glycine betaine ABC transport system permease protein ProV (TC 3.A.1.12.1) OR L-proline glycine betaine binding ABC transporter protein proX (TC 3.A.1.12.1)
H2O [inside] + ATP [inside] + L-Valine [outside] => ADP [inside] + Phosphate [inside] + H+ [inside] + L-Valine [inside] (rxn05168; conditional)
  requires: Branched-chain amino acid transport ATP-binding protein livF (TC 3.A.1.4.1) OR Branched-chain amino acid ABC transporter, amino acid-binding protein (TC 3.A.1.4.1) OR Branched-chain amino acid transport system permease protein livM (TC 3.A.1.4.1) OR Branched-chain amino acid transport ATP-binding protein livG (TC 3.A.1.4.1) OR High-affinity branched-chain amino acid transport system permease protein LivH (TC 3.A.1.4.1)
H2O [inside] + ATP [inside] + Thiamin [outside] => ADP [inside] + Phosphate [inside] + H+ [inside] + Thiamin [inside] (rxn05177; conditional)
  requires: (Thiamin ABC transporter, transmembrane component AND Thiamin ABC transporter, ATPase component AND Thiamin ABC transporter, substrate-binding component) OR (Transmembrane component YkoC of energizing module of thiamin-regulated ECF transporter for HydroxyMethylPyrimidine AND Additional substrate-binding component of thiamin-regulated ECF transporter for HydroxyMethylPyrimidine AND Duplicated ATPase component YkoD of energizing module of thiamin-regulated ECF transporter for HydroxyMethylPyrimidine)
H2O [inside] + ATP [inside] + L-Isoleucine [outside] => ADP [inside] + Phosphate [inside] + H+ [inside] + L-Isoleucine [inside] (rxn05179; conditional)
  requires: Branched-chain amino acid transport ATP-binding protein livF (TC 3.A.1.4.1) OR Branched-chain amino acid ABC transporter, amino acid-binding protein (TC 3.A.1.4.1) OR Branched-chain amino acid transport system permease protein livM (TC 3.A.1.4.1) OR Branched-chain amino acid transport ATP-binding protein livG (TC 3.A.1.4.1) OR High-affinity branched-chain amino acid transport system permease protein LivH (TC 3.A.1.4.1)
H2O [inside] + ATP [inside] + BET [outside] => ADP [inside] + Phosphate [inside] + H+ [inside] + BET [inside] (rxn05181; conditional)
  requires: (Glycine betaine ABC transport system, permease protein OpuAB AND Glycine betaine ABC transport system, glycine betaine-binding protein OpuAC AND Glycine betaine ABC transport system, ATP-binding protein OpuAA (EC 3.6.3.32)) OR L-proline glycine betaine ABC transport system permease protein ProV (TC 3.A.1.12.1) OR L-proline glycine betaine binding ABC transporter protein proX (TC 3.A.1.12.1) OR Glycine betaine ABC transport system, ATP-binding protein OpuAA (EC 3.6.3.32) OR Glycine betaine ABC transport system permease protein
H2O [inside] + ATP [inside] + Ferrichrome [outside] => ADP [inside] + Phosphate [inside] + H+ [inside] + Ferrichrome [inside] (rxn05188; conditional)
  requires: (Iron compound ABC uptake transporter substrate-binding protein AND Iron compound ABC uptake transporter ATP-binding protein AND Iron compound ABC uptake transporter permease protein) OR (Ferric hydroxamate ABC transporter (TC 3.A.1.14.3), permease component FhuB AND Ferrichrome transport system permease protein fhuG AND Ferric hydroxamate ABC transporter (TC 3.A.1.14.3), ATP-binding protein FhuC AND Ferric hydroxamate ABC transporter (TC 3.A.1.14.3), periplasmic substrate binding protein FhuD) OR (Heme ABC type transporter HtsABC, permease protein HtsC AND Heme ABC type transporter HtsABC, permease protein HtsB) OR Heme ABC type transporter HtsABC, heme-binding protein
H2O [inside] + ATP [inside] + Fe(III)dicitrate [outside] => ADP [inside] + Phosphate [inside] + H+ [inside] + Fe(III)dicitrate [inside] (rxn05189; conditional)
  requires: Iron(III) dicitrate transport system permease protein fecD (TC 3.A.1.14.1) AND Iron(III) dicitrate transport system, periplasmic iron-binding protein FecB (TC 3.A.1.14.1)
K+ [outside] <=> K+ [inside] (rxn05206; conditional)
  requires: Potassium efflux system KefA protein
Fe+3 [outside] => Fe+3 [inside] (rxn05292; conditional)
  requires: Ferrous iron transport periplasmic protein EfeO, contains peptidase-M75 domain and (frequently) cupredoxin-like domain AND Ferrous iron transport peroxidase EfeB
H2O [inside] + ATP [inside] + 2 Citrate [outside] + Fe+3 [outside] => ADP [inside] + Phosphate [inside] + H+ [inside] + 2 Citrate [inside] + Fe+3 [inside] (rxn05557; conditional)
  requires: Iron(III) dicitrate transport system, periplasmic iron-binding protein FecB (TC 3.A.1.14.1) OR Iron(III) dicitrate transport system permease protein fecD (TC 3.A.1.14.1) OR Iron(III) dicitrate transport ATP-binding protein FecE (TC 3.A.1.14.1)
H2O [inside] + ATP [inside] + ala-L-asp-L [outside] => ADP [inside] + Phosphate [inside] + H+ [inside] + ala-L-asp-L [inside] (rxn05533; conditional)
  requires: Oligopeptide transport ATP-binding protein oppF (TC 3.A.1.5.1) OR Oligopeptide transport system permease protein oppC (TC 3.A.1.5.1) OR Oligopeptide transport ATP-binding protein oppD (TC 3.A.1.5.1) OR Dipeptide-binding ABC transporter, periplasmic substrate-binding component (TC 3.A.1.5.2) OR Oligopeptide ABC transporter, periplasmic oligopeptide-binding protein oppA (TC 3.A.1.5.1)
H2O [inside] + ATP [inside] + gly-glu-L [outside] => ADP [inside] + Phosphate [inside] + H+ [inside] + gly-glu-L [inside] (rxn05534; conditional)
  requires: Oligopeptide transport ATP-binding protein oppF (TC 3.A.1.5.1) OR Oligopeptide transport system permease protein oppC (TC 3.A.1.5.1) OR Oligopeptide transport ATP-binding protein oppD (TC 3.A.1.5.1) OR Dipeptide-binding ABC transporter, periplasmic substrate-binding component (TC 3.A.1.5.2) OR Oligopeptide ABC transporter, periplasmic oligopeptide-binding protein oppA (TC 3.A.1.5.1)
H2O [inside] + ATP [inside] + Gly-Met [outside] => ADP [inside] + Phosphate [inside] + H+ [inside] + Gly-Met [inside] (rxn05535; conditional)
  requires: Oligopeptide transport ATP-binding protein oppF (TC 3.A.1.5.1) OR Oligopeptide transport system permease protein oppC (TC 3.A.1.5.1) OR Oligopeptide transport ATP-binding protein oppD (TC 3.A.1.5.1) OR Dipeptide-binding ABC transporter, periplasmic substrate-binding component (TC 3.A.1.5.2) OR Oligopeptide ABC transporter, periplasmic oligopeptide-binding protein oppA (TC 3.A.1.5.1)
H2O [inside] + ATP [inside] + met-L-ala-L [outside] => ADP [inside] + Phosphate [inside] + H+ [inside] + met-L-ala-L [inside] (rxn05536; conditional)
  requires: Oligopeptide transport ATP-binding protein oppF (TC 3.A.1.5.1) OR Oligopeptide transport system permease protein oppC (TC 3.A.1.5.1) OR Oligopeptide transport ATP-binding protein oppD (TC 3.A.1.5.1) OR Dipeptide-binding ABC transporter, periplasmic substrate-binding component (TC 3.A.1.5.2) OR Oligopeptide ABC transporter, periplasmic oligopeptide-binding protein oppA (TC 3.A.1.5.1)
H2O [inside] + ATP [inside] + gly-asp-L [outside] => ADP [inside] + Phosphate [inside] + H+ [inside] + gly-asp-L [inside] (rxn05537; conditional)
  requires: Oligopeptide transport ATP-binding protein oppF (TC 3.A.1.5.1) OR Oligopeptide transport system permease protein oppC (TC 3.A.1.5.1) OR Oligopeptide transport ATP-binding protein oppD (TC 3.A.1.5.1) OR Dipeptide-binding ABC transporter, periplasmic substrate-binding component (TC 3.A.1.5.2) OR Oligopeptide ABC transporter, periplasmic oligopeptide-binding protein oppA (TC 3.A.1.5.1)
H2O [inside] + ATP [inside] + gly-pro-L [outside] => ADP [inside] + Phosphate [inside] + H+ [inside] + gly-pro-L [inside] (rxn05538; conditional)
  requires: Oligopeptide transport ATP-binding protein oppF (TC 3.A.1.5.1) OR Oligopeptide transport system permease protein oppC (TC 3.A.1.5.1) OR Oligopeptide transport ATP-binding protein oppD (TC 3.A.1.5.1) OR Dipeptide-binding ABC transporter, periplasmic substrate-binding component (TC 3.A.1.5.2) OR Oligopeptide ABC transporter, periplasmic oligopeptide-binding protein oppA (TC 3.A.1.5.1)
H2O [inside] + ATP [inside] + Cys-Gly [outside] => ADP [inside] + Phosphate [inside] + H+ [inside] + Cys-Gly [inside] (rxn05539; conditional)
  requires: Oligopeptide transport ATP-binding protein oppF (TC 3.A.1.5.1) OR Oligopeptide transport system permease protein oppC (TC 3.A.1.5.1) OR Oligopeptide transport ATP-binding protein oppD (TC 3.A.1.5.1) OR Dipeptide-binding ABC transporter, periplasmic substrate-binding component (TC 3.A.1.5.2) OR Oligopeptide ABC transporter, periplasmic oligopeptide-binding protein oppA (TC 3.A.1.5.1)
H2O [inside] + ATP [inside] + Ala-Gln [outside] => ADP [inside] + Phosphate [inside] + H+ [inside] + Ala-Gln [inside] (rxn05540; conditional)
  requires: Oligopeptide transport ATP-binding protein oppF (TC 3.A.1.5.1) OR Oligopeptide transport system permease protein oppC (TC 3.A.1.5.1) OR Oligopeptide transport ATP-binding protein oppD (TC 3.A.1.5.1) OR Dipeptide-binding ABC transporter, periplasmic substrate-binding component (TC 3.A.1.5.2) OR Oligopeptide ABC transporter, periplasmic oligopeptide-binding protein oppA (TC 3.A.1.5.1)
H2O [inside] + ATP [inside] + ala-L-glu-L [outside] => ADP [inside] + Phosphate [inside] + H+ [inside] + ala-L-glu-L [inside] (rxn05541; conditional)
  requires: Oligopeptide transport ATP-binding protein oppF (TC 3.A.1.5.1) OR Oligopeptide transport system permease protein oppC (TC 3.A.1.5.1) OR Oligopeptide transport ATP-binding protein oppD (TC 3.A.1.5.1) OR Dipeptide-binding ABC transporter, periplasmic substrate-binding component (TC 3.A.1.5.2) OR Oligopeptide ABC transporter, periplasmic oligopeptide-binding protein oppA (TC 3.A.1.5.1)
H2O [inside] + ATP [inside] + L-alanylglycine [outside] => ADP [inside] + Phosphate [inside] + H+ [inside] + L-alanylglycine [inside] (rxn05542; conditional)
  requires: Oligopeptide transport ATP-binding protein oppF (TC 3.A.1.5.1) OR Oligopeptide transport system permease protein oppC (TC 3.A.1.5.1) OR Oligopeptide transport ATP-binding protein oppD (TC 3.A.1.5.1) OR Dipeptide-binding ABC transporter, periplasmic substrate-binding component (TC 3.A.1.5.2) OR Oligopeptide ABC transporter, periplasmic oligopeptide-binding protein oppA (TC 3.A.1.5.1)
H2O [inside] + ATP [inside] + Ala-His [outside] => ADP [inside] + Phosphate [inside] + H+ [inside] + Ala-His [inside] (rxn05543; conditional)
  requires: Oligopeptide transport ATP-binding protein oppF (TC 3.A.1.5.1) OR Oligopeptide transport system permease protein oppC (TC 3.A.1.5.1) OR Oligopeptide transport ATP-binding protein oppD (TC 3.A.1.5.1) OR Dipeptide-binding ABC transporter, periplasmic substrate-binding component (TC 3.A.1.5.2) OR Oligopeptide ABC transporter, periplasmic oligopeptide-binding protein oppA (TC 3.A.1.5.1)
H2O [inside] + ATP [inside] + Ala-Leu [outside] => ADP [inside] + Phosphate [inside] + H+ [inside] + Ala-Leu [inside] (rxn05544; conditional)
  requires: Oligopeptide transport ATP-binding protein oppF (TC 3.A.1.5.1) OR Oligopeptide transport system permease protein oppC (TC 3.A.1.5.1) OR Oligopeptide transport ATP-binding protein oppD (TC 3.A.1.5.1) OR Dipeptide-binding ABC transporter, periplasmic substrate-binding component (TC 3.A.1.5.2) OR Oligopeptide ABC transporter, periplasmic oligopeptide-binding protein oppA (TC 3.A.1.5.1)
H2O [inside] + ATP [inside] + ala-L-Thr-L [outside] => ADP [inside] + Phosphate [inside] + H+ [inside] + ala-L-Thr-L [inside] (rxn05545; conditional)
  requires: Oligopeptide transport ATP-binding protein oppF (TC 3.A.1.5.1) OR Oligopeptide transport system permease protein oppC (TC 3.A.1.5.1) OR Oligopeptide transport ATP-binding protein oppD (TC 3.A.1.5.1) OR Dipeptide-binding ABC transporter, periplasmic substrate-binding component (TC 3.A.1.5.2) OR Oligopeptide ABC transporter, periplasmic oligopeptide-binding protein oppA (TC 3.A.1.5.1)
H2O [inside] + ATP [inside] + gly-asn-L [outside] => ADP [inside] + Phosphate [inside] + H+ [inside] + gly-asn-L [inside] (rxn05546; conditional)
  requires: Oligopeptide transport ATP-binding protein oppF (TC 3.A.1.5.1) OR Oligopeptide transport system permease protein oppC (TC 3.A.1.5.1) OR Oligopeptide transport ATP-binding protein oppD (TC 3.A.1.5.1) OR Dipeptide-binding ABC transporter, periplasmic substrate-binding component (TC 3.A.1.5.2) OR Oligopeptide ABC transporter, periplasmic oligopeptide-binding protein oppA (TC 3.A.1.5.1)
H2O [inside] + ATP [inside] + Gly-Gln [outside] => ADP [inside] + Phosphate [inside] + H+ [inside] + Gly-Gln [inside] (rxn05547; conditional)
  requires: Oligopeptide transport ATP-binding protein oppF (TC 3.A.1.5.1) OR Oligopeptide transport system permease protein oppC (TC 3.A.1.5.1) OR Oligopeptide transport ATP-binding protein oppD (TC 3.A.1.5.1) OR Dipeptide-binding ABC transporter, periplasmic substrate-binding component (TC 3.A.1.5.2) OR Oligopeptide ABC transporter, periplasmic oligopeptide-binding protein oppA (TC 3.A.1.5.1)
H2O [inside] + ATP [inside] + Molybdate [outside] => ADP [inside] + Phosphate [inside] + H+ [inside] + Molybdate [inside] (rxn05619; conditional)
  requires: Predicted molybdate-responsive regulator YvgK in bacilli
H2O [inside] + ATP [inside] + Gly-Cys [outside] => ADP [inside] + Phosphate [inside] + H+ [inside] + Gly-Cys [inside] (rxn12848; conditional)
  requires: Oligopeptide transport ATP-binding protein oppF (TC 3.A.1.5.1) OR Oligopeptide transport system permease protein oppC (TC 3.A.1.5.1) OR Oligopeptide transport ATP-binding protein oppD (TC 3.A.1.5.1) OR Dipeptide-binding ABC transporter, periplasmic substrate-binding component (TC 3.A.1.5.2) OR Oligopeptide ABC transporter, periplasmic oligopeptide-binding protein oppA (TC 3.A.1.5.1)
H2O [inside] + ATP [inside] + Gly-Leu [outside] => ADP [inside] + Phosphate [inside] + H+ [inside] + Gly-Leu [inside] (rxn12849; conditional)
  requires: Oligopeptide transport ATP-binding protein oppF (TC 3.A.1.5.1) OR Oligopeptide transport system permease protein oppC (TC 3.A.1.5.1) OR Oligopeptide transport ATP-binding protein oppD (TC 3.A.1.5.1) OR Dipeptide-binding ABC transporter, periplasmic substrate-binding component (TC 3.A.1.5.2) OR Oligopeptide ABC transporter, periplasmic oligopeptide-binding protein oppA (TC 3.A.1.5.1)
H2O [inside] + ATP [inside] + Gly-Phe [outside] => ADP [inside] + Phosphate [inside] + H+ [inside] + Gly-Phe [inside] (rxn12850; conditional)
  requires: Oligopeptide transport ATP-binding protein oppF (TC 3.A.1.5.1) OR Oligopeptide transport system permease protein oppC (TC 3.A.1.5.1) OR Oligopeptide transport ATP-binding protein oppD (TC 3.A.1.5.1) OR Dipeptide-binding ABC transporter, periplasmic substrate-binding component (TC 3.A.1.5.2) OR Oligopeptide ABC transporter, periplasmic oligopeptide-binding protein oppA (TC 3.A.1.5.1)
H2O [inside] + ATP [inside] + Gly-Tyr [outside] => ADP [inside] + Phosphate [inside] + H+ [inside] + Gly-Tyr [inside] (rxn12851; conditional)
  requires: Oligopeptide transport ATP-binding protein oppF (TC 3.A.1.5.1) OR Oligopeptide transport system permease protein oppC (TC 3.A.1.5.1) OR Oligopeptide transport ATP-binding protein oppD (TC 3.A.1.5.1) OR Dipeptide-binding ABC transporter, periplasmic substrate-binding component (TC 3.A.1.5.2) OR Oligopeptide ABC transporter, periplasmic oligopeptide-binding protein oppA (TC 3.A.1.5.1)

Name of this pathway: Membrane Transport